Organism: Homo sapiens
Source: CORUM
Cell line: HEK293T cells; HCT116 cells
Purification: coimmunoprecipitation
Reference: PMID 27046250

Subunits (4):
- ATG13 (autophagy related 13): Autophagy-related protein 13
- ATG14 (autophagy related 14): Beclin 1-associated autophagy-related key regulator
- PIK3C3 (phosphatidylinositol 3-kinase catalytic subunit type 3): Phosphatidylinositol 3-kinase catalytic subunit type 3
- ULK1 (unc-51 like autophagy activating kinase 1): Serine/threonine-protein kinase ULK1

Complex: ULK1-ATG13-ATG14-PIK3C3 complex
ATG13, a binding partner of ULK1, mediates the interaction of ULK1 with the ATG14-containing PIK3C3/VPS34 complex, the key machinery for initiation of autophagosome formation. ULK1 binds ATG14 via ATG13 and phosphorylates ATG14 Ser29 when cells are starved of nutrients or treated with MTOR inhibitors.
Functions: autophagosome assembly; regulation of autophagy
